Dicarboxylate/amino acid:cation symporter

Organism: Bacillus subtilis 168
Source: SubtiWiki functional category

Genes and their functions:
- dctP (BSU_04470): uptake of succinate, fumurate, malate and oxaloacetate
   product: C4-dicarboxylate transport protein
   reaction: uptake of succinate, fumurate, malate and oxaloacetate via proton symport [PMID 20363944]; acts as co-sensor for dctS  [PMID 24375102]
   localization: cell membrane (according to Swiss-Prot)
- gltP (BSU_02340): unknown
   product: similar to H+/glutamate symporter
   reaction: uptake of glyphosate [PMID 30666812]
   localization: cell membrane (according to UniProt)
- gltT (BSU_10220): glutamate and aspartate uptake
   product: major Na+-coupled glutamate/ aspartate symport protein
   reaction: uptake of glutamate and aspartate; uptake of glyphosate and glufosinate [PMID 30666812]
   effectors: aspartate uptake is competitively inhibited by glutamate [PMID 29995990]
   kinetics: Km values: 37 +/- 5 µM for glutamate, 41 +/- 9 µM for aspartate [PMID 25344233]; KS for glutamate:; - 300 nM (at external KCl concentration of 0.1 mM) [PMID 33481774]; - 60 nM (at external KCl concentration of 5 mM) [PMID 33481774]
   localization: cell membrane [PMID 18763711]
- tcyP (BSU_09130): cystine and diaminopimelate uptake
   product: cystine and diaminopimelate transporter
   reaction: cystine-proton symporter [PMID 15262924]; transport of diaminopimelate [PMID 29995990]
   kinetics: K(m) = 0.6 myM cystine [PMID 15262924]
   localization: membrane associated [PMID 18763711]

Parent categories: Cellular processes > Transporters > Transporters/ other > Amino acid transporters
